Organism: Ruminiclostridium cellulolyticum (strain ATCC 35319 / DSM 5812 / JCM 6584 / H10) (Clostridium cellulolyticum)

Member: Thymidylate synthase, gene thyA (Ccel_1309), UniProt B8I0T8, EC 2.1.1.45
  dUMP + (6R)-5,10-methylene-5,6,7,8-tetrahydrofolate = 7,8-dihydrofolate + dTMP [RHEA:12104]
  Location: Cytoplasm
  Evidence for the pathway: by sequence model

Pathway: dTTP biosynthesis (pyrimidine metabolism) in Ruminiclostridium cellulolyticum (strain ATCC 35319 / DSM 5812 / JCM 6584 / H10) (Clostridium cellulolyticum).
